Equation: UDP-2-acetamido-2-deoxy-alpha-D-glucuronate + H(+) = UDP-N-acetyl-alpha-D-xylosamine + CO2
Left side:
- UDP-2-acetamido-2-deoxy-alpha-D-glucuronate [UDP-2-acetamido-2-deoxy-α-D-glucuronate(3−)]: CHEBI:65040; formula C17H22N3O18P2, charge -3; SMILES CC(=O)N[C@H]1[C@@H](OP(=O)([O-])OP(=O)([O-])OC[C@H]2O[C@@H](n3ccc(=O)[nH]c3=O)[C@H](O)[C@@H]2O)O[C@H](C(=O)[O-])[C@@H](O)[C@@H]1O
- H(+) [hydron]: CHEBI:15378; formula H, charge 1; SMILES [H+]
Right side:
- UDP-N-acetyl-alpha-D-xylosamine [UDP-N-acetyl-α-D-xylosamine]: CHEBI:231888; formula C16H23N3O16P2, charge -2; SMILES CC(=O)N[C@H]1[C@@H](OP(=O)([O-])OP(=O)([O-])OC[C@H]2O[C@@H](n3ccc(=O)[nH]c3=O)[C@H](O)[C@@H]2O)OC[C@@H](O)[C@@H]1O
- CO2 [carbon dioxide]: CHEBI:16526; formula CO2, charge 0; SMILES O=C=O
Reaction SMILES (left to right): CC(=O)N[C@H]1[C@@H](OP(=O)([O-])OP(=O)([O-])OC[C@H]2O[C@@H](N3C=CC(=O)NC3=O)[C@H](O)[C@@H]2O)O[C@H](C(=O)[O-])[C@@H](O)[C@@H]1O.[H+]>>CC(=O)N[C@H]1[C@@H](OP(=O)([O-])OP(=O)([O-])OC[C@H]2O[C@@H](N3C=CC(=O)NC3=O)[C@H](O)[C@@H]2O)OC[C@@H](O)[C@@H]1O.O=C=O
Status: approved, chemically balanced.

Enzymes curated in Swiss-Prot (1 proteins, 1 organisms):
- Bacillus cytotoxicus (strain DSM 22905 / CIP 110041 / 391-98 / NVH 391-98): UXNAcS (A7GKX7; physiological direction left-to-right; experimental; PMID:20529859)

Literature: PMID:20529859

Enzyme classification: EC 4.1.1.128, UDP-N-acetyl-alpha-D-glucosaminuronate decarboxylase
Cross-references: MetaCyc RXN-24317; KEGG R13350
Rhea entry RHEA:81487.
